# coiled-coil and C2 domain-containing protein 1
KEGG ortholog K18260
Symbol: CC2D1

## Diseases
* Autosomal recessive intellectual developmental disorder (H00768)

## Functional classification
* KEGG Orthology (KO) > Brite Hierarchies > Protein families: signaling and cellular processes > Exosome
* Exosome > Exosomal proteins > Exosomal proteins of other body fluids (saliva and urine)

## Genes in model organisms
* Homo sapiens (human): CC2D1B, CC2D1A
* Mus musculus (house mouse): Cc2d1a, Cc2d1b
* Drosophila melanogaster (fruit fly): l(2)gd1
* Caenorhabditis elegans (nematode): ccct-1
* Rattus norvegicus (rat): Cc2d1a, Cc2d1b
* Danio rerio (zebrafish): cc2d1a, cc2d1b

## References
* Nakamura A et al. Mitotic phosphorylation of Aki1 at Ser208 by cyclin B1-Cdk1 complex. Biochem Biophys Res Commun 393:872-6 (2010) doi:10.1016/j.bbrc.2010.02.103
